(R)-pantothenate biosynthesis in Yersinia pestis bv. Antiqua (strain Angola)

Class: Cofactor biosynthesis

Sub-pathway: (R)-pantoate from 3-methyl-2-oxobutanoate
Step 1 of 2: 3-methyl-2-oxobutanoate hydroxymethyltransferase, gene panB (YpAngola_A1011), UniProt A9R1G2, EC 2.1.2.11
  (6R)-5,10-methylene-5,6,7,8-tetrahydrofolate + 3-methyl-2-oxobutanoate + H2O = 2-dehydropantoate + (6S)-5,6,7,8-tetrahydrofolate [RHEA:11824]
  Cofactors: Mg(2+)
  Location: Cytoplasm
  Function: Catalyzes the reversible reaction in which hydroxymethyl group from 5,10-methylenetetrahydrofolate is transferred onto alpha-ketoisovalerate to form ketopantoate.
  Evidence for the pathway: by sequence model

Sub-pathway: beta-alanine from L-aspartate
Step 1 of 1: Aspartate 1-decarboxylase, gene panD (YpAngola_A1013), UniProt A9R1G4, EC 4.1.1.11
  L-aspartate + H(+) = beta-alanine + CO2 [RHEA:19497]
  Cofactors: pyruvate
  Location: Cytoplasm
  Evidence for the pathway: by sequence model

Sub-pathway: (R)-pantothenate from (R)-pantoate and beta-alanine
Step 1 of 1: Pantothenate synthetase, gene panC (YpAngola_A1012), UniProt A9R1G3, EC 6.3.2.1
  (R)-pantoate + beta-alanine + ATP = (R)-pantothenate + AMP + diphosphate + H(+) [RHEA:10912]
  Location: Cytoplasm
  Evidence for the pathway: by sequence model
